Agonism, Androgen receptor leads to Reduction, Testosterone synthesis by ovarian theca cells
Key event relationship 32, AOP-Wiki
Upstream event: Agonism, Androgen receptor
Downstream event: Reduction, Testosterone synthesis by ovarian theca cells

Taxa (evidence): fathead minnow (high), Fundulus heteroclitus (moderate)
Life stages: Adult, reproductively mature (high)
Sex: Female (high)

Part of:
- Androgen receptor agonism leading to reproductive dysfunction (in repeat-spawning fish) (AOP 23)

Description:
At present, a direct structural/functional linkage between androgen receptor agonism and reduced testosterone production by ovarian theca cells is not known. This linkage is thought to operate indirectly through endocrine feedback along the hypothalamic-pituitary-gonadal axis. Consequently, the relationship is supported primarily via association/correlation.

Biological plausibility:
Synthesis of the steroidogenic enzymes that catalyze the formation of testosterone from cholesterol as a precursor is stimulated by gonadotropins, particulary luteinizing hormone, whose synthesis and secretion are in turn regulated by gonadotropin releasing hormone (GnRH) released from the hypothalamus (Payne and Hales 2004; Norris 2007; Miller 1988). Negative feedback of circulating androgens (e.g., testosterone) on GnRH release from the hypothalamus and/or gonadotropin release from the pituitary is a well established physiological phenomenon in vertebrate endocrinology (Norris 2007). While similar processes of negative feedback of sex steroids on gonadotropin expression and release have been established in fish (Levavi-Sivan et al. 2010), there are many remaining uncertainties about the exact mechanisms through which feedback takes place in fish as well as other vertebrates. For example, feedback is thought to involve a complex interplay of neurotransmitter signaling, kisspeptins, and the follistatin/inhibin/activin system (Trudeau et al. 2000; Trudeau 1997; Oakley et al. 2009; Cheng et al. 2007). In addition, the nature of the feedback produced by androgens is dependent on the concentration, form of the androgen (e.g., aromatizable versus non-aromatizable), life-stage and likely species (Habibi and Huggard 1998; Trudeau et al. 2000; Gopurappilly et al. 2013). At present, such negative feedback responses in vivo provide a biologically plausible connection between androgen receptor agonism and reducted testosterone production in ovarian theca cells, but uncertainty regarding the details of the underlying biology and the relevant applicability domain remain.

Empirical evidence:
Direct evidence based on measurements of T production following exposure to established AR agonists:
- Ekman et al. (2011) reported significant reductions in ex vivo T production by ovary tissue following 24 or 48 h of in vivo exposure to the synthetic, non-aromatizable, AR agonist 17ß-trenbolone.
- Glinka et al. (2015) reported significant reductions in T production by ovary tissue collected from Fundulus heteroclitus that had been exposed to the model (non-aromatizable) androgen 5alpha-dihyrotestosterone.
- Sharpe et al. (2004) reported that testosterone biosynthetic capacity was inhibited in female Fundulus heteroclitus following 7 d of in vivo exposure to 0.25 ug methyl testosterone/L or 14 d of exposure to 0.1 ug methyl testosterone/L. Note - methyl testostosterone is an aromatizable androgen.
Indirect evidence based on measurements of circulating T following exposure to established AR agonists:
- Ankley et al. (2003) showed that 17ß-trenbolone binds the Pimephales promelas androgen receptor, induced turbercle formation (an androgen regulated male secondary sex characteristic in females), and reduced circulating concentrations of T and 11-ketotestosterone following 21 d of continuous exposure.
- Jensen et al. (2006) reported tubercle formation in females and reduced circulating concentrations of T in female Pimephales promelas exposed to 17alpha-trenbolone for 21 d.
- LaLone et al. (2013) reported tubercle formation in female Pimephales promelas and papillary complexes on the anal fin (a male secondary sex characteristic) of female Oryzias latipes following 21 d of exposure to spironolactone, along with significant reductions in plasma T measured in Pimephales promelas (that endpoint was not measured in medaka due to limited plasma volumes).
-

Uncertainties and inconsistencies:
See biological plausibility section above regarding current uncertainties in the mechanisms through which AR agonists may reduce gonadotropin secretion.
- Rutherford et al. (2015) reported an increase in plasma T concentrations in female and no change in gonadal T production in Fundulus heteroclitus following 14 d of exposure to 100 ug/L 5alpha-dihydrotestosterone.
-

Quantitative understanding:
- Li et al. (2011) describe a computational model of the female fathead minnow (Pimephales promelas) hypothalamic-pituitary-gonadal axis that can be used to simulate impacts on plasma T, plasma E2, and plasma vitellogenin concentrations following exposure to 17ß-trenbolone. However, to date, that model has not been robustly tested to determine applicability to other species, or other types of AR agonists.
- At present, the scope of data for associating AR-activation potency with decreased T production is not sufficient to describe a quantitative response-response relationship.

Taxonomic applicability:
This KER is potentially relevant to sexually mature female vertebrates and amphioxus. It is not relevant to invertebrates.
- Androgen receptor orthologs are primarily limited to vertebrates (Baker 1997; Thornton 2001; Eick and Thornton 2011; Markov and Laudet 2011).
- Cytochrome P45011a (Cyp11a), a rate limiting enzyme for the production of testosterone, is specific to vertebrates and amphioxus (Markov et al. 2009; Baker et al. 2011; Payne and Hales, 2004).
- Cyp11a does not occur in invertebrates, as a result, they do not synthesize testosterone, nor other steroid intermediates required for testosterone synthesis (Markov et al. 2009; Payne and Hales, 2004).

References:
-
- Baker ME. 1997. Steroid receptor phylogeny and vertebrate origins. Molecular and cellular endocrinology 135(2): 101-107.
- Baker ME. 2011. Origin and diversification of steroids: Co-evolution of enzymes and nuclear receptors. Mol Cell Endocrinol 334: 14-20.
- Cheng GF, Yuen CW, Ge W. 2007. Evidence for the existence of a local activin follistatin negative feedback loop in the goldfish pituitary and its regulation by activin and gonadal steroids. The Journal of endocrinology 195(3): 373-384.
- Eick GN, Thornton JW. 2011. Evolution of steroid receptors from an estrogen-sensitive ancestral receptor. Molecular and cellular endocrinology 334(1-2): 31-38.
- Ekman DR, Villeneuve DL, Teng Q, Ralston-Hooper KJ, Martinović-Weigelt D, Kahl MD, Jensen KM, Durhan EJ, Makynen EA, Ankley GT, Collette TW. Use of gene expression, biochemical and metabolite profiles to enhance exposure and effects assessment of the model androgen 17β-trenbolone in fish. Environ Toxicol Chem. 2011 Feb;30(2):319-29. doi: 10.1002/etc.406.
- ​​Ankley GT, Jensen KM, Makynen EA, Kahl MD, Korte JJ, Hornung MW, Henry TR, Denny JS, Leino RL, Wilson VS, Cardon MC, Hartig PC, Gray LE. Effects of the androgenic growth promoter 17-beta-trenbolone on fecundity and reproductive endocrinology of the fathead minnow. Environ Toxicol Chem. 2003 Jun;22(6):1350-60.
- Glinka CO, Frasca S Jr, Provatas AA, Lama T, DeGuise S, Bosker T. The effects of model androgen 5α-dihydrotestosterone on mummichog (Fundulus heteroclitus) reproduction under different salinities. Aquat Toxicol. 2015 Aug;165:266-76. doi: 10.1016/j.aquatox.2015.05.019.
- Gopurappilly R, Ogawa S, Parhar IS. 2013. Functional significance of GnRH and kisspeptin, and their cognate receptors in teleost reproduction. Frontiers in endocrinology 4: 24.
- Habibi HR, Huggard DL. 1998. Testosterone regulation of gonadotropin production in goldfish. Comparative biochemistry and physiology Part C, Pharmacology, toxicology & endocrinology 119(3): 339-344.
- Jensen KM, Makynen EA, Kahl MD, Ankley GT. Effects of the feedlot contaminant 17alpha-trenbolone on reproductive endocrinology of the fathead minnow. Environ Sci Technol. 2006 May 1;40(9):3112-7.
- LaLone CA, Villeneuve DL, Cavallin JE, Kahl MD, Durhan EJ, Makynen EA, Jensen KM, Stevens KE, Severson MN, Blanksma CA, Flynn KM, Hartig PC, Woodard JS, Berninger JP, Norberg-King TJ, Johnson RD, Ankley GT. Cross-species sensitivity to a novel androgen receptor agonist of potential environmental concern, spironolactone. Environ Toxicol Chem. 2013 Nov;32(11):2528-41. doi: 10.1002/etc.2330.
- Levavi-Sivan B, Bogerd J, Mananos EL, Gomez A, Lareyre JJ. 2010. Perspectives on fish gonadotropins and their receptors. General and comparative endocrinology 165(3): 412-437.
- Li Z, Kroll KJ, Jensen KM, Villeneuve DL, Ankley GT, Brian JV, Sepúlveda MS, Orlando EF, Lazorchak JM, Kostich M, Armstrong B, Denslow ND, Watanabe KH. A computational model of the hypothalamic: pituitary: gonadal axis in female fathead minnows (Pimephales promelas) exposed to 17α-ethynylestradiol and 17β-trenbolone. BMC Syst Biol. 2011 May 5;5:63. doi: 10.1186/1752-0509-5-63.
- Markov GV, Laudet V. 2011. Origin and evolution of the ligand-binding ability of nuclear receptors. Molecular and cellular endocrinology 334(1-2): 21-30.
- Markov GV, Tavares R, Dauphin-Villemant C, Demeneix BA, Baker ME, Laudet V. Independent elaboration of steroid hormone signaling pathways in metazoans. Proc Natl Acad Sci U S A. 2009 Jul 21;106(29):11913-8. doi: 10.1073/pnas.0812138106.
- Miller WL. 1988. Molecular biology of steroid hormone synthesis. Endocrine reviews 9(3): 295-318.
- Norris DO. 2007. Vertebrate Endocrinology. Fourth ed. New York: Academic Press.
- Oakley AE, Clifton DK, Steiner RA. 2009. Kisspeptin signaling in the brain. Endocrine reviews 30(6): 713-743.
- Payne AH, Hales DB. 2004. Overview of steroidogenic enzymes in the pathway from cholesterol to active steroid hormones. Endocrine reviews 25(6): 947-970.
- Rutherford R, Lister A, Hewitt LM, MacLatchy D. Effects of model aromatizable (17α-methyltestosterone) and non-aromatizable (5α-dihydrotestosterone) androgens on the adult mummichog (Fundulus heteroclitus) in a short-term reproductive endocrine bioassay. Comp Biochem Physiol C Toxicol Pharmacol. 2015 Apr;170:8-18. doi: 10.1016/j.cbpc.2015.01.004.
- Sharpe RL, MacLatchy DL, Courtenay SC, Van Der Kraak GJ. Effects of a model androgen (methyl testosterone) and a model anti-androgen (cyproterone acetate) on reproductive endocrine endpoints in a short-term adult mummichog (Fundulus heteroclitus) bioassay. Aquat Toxicol. 2004 Apr 28;67(3):203-15.
- Thornton JW. 2001. Evolution of vertebrate steroid receptors from an ancestral estrogen receptor by ligand exploitation and serial genome expansions. Proceedings of the National Academy of Sciences of the United States of America 98(10): 5671-5676.
- Trudeau VL, Spanswick D, Fraser EJ, Lariviére K, Crump D, Chiu S, et al. 2000. The role of amino acid neurotransmitters in the regulation of pituitary gonadotropin release in fish. Biochemistry and Cell Biology 78: 241-259.
- Trudeau VL. 1997. Neuroendocrine regulation of gonadotropin II release and gonadal growth in the goldfish, Carassius auratus. Reviews of Reproduction 2: 55-68.